Module: Ascorbate biosynthesis, animals, glucose-1P => ascorbate
KEGG module M00129
Class: Pathway modules > Carbohydrate metabolism > Other carbohydrate metabolism

Reaction steps:
1. D-Glucose 1-phosphate => UDP-glucose. UTP + D-Glucose 1-phosphate <=> Diphosphate + UDP-glucose (R00289, EC 2.7.7.64, 2.7.7.9); catalysed by UTP--glucose-1-phosphate uridylyltransferase (UGP2, galU, K00963). Genes: human UGP2; budding yeast YHL012W, UGP1; Arabidopsis UGP1, UGP2; E. coli galU, galF.
2. UDP-glucose => UDP-glucuronate. UDP-glucose + H2O + 2 NAD+ <=> UDP-glucuronate + 2 NADH + 2 H+ (R00286, EC 1.1.1.22); catalysed by UDPglucose 6-dehydrogenase (UGDH, ugd, K00012). Genes: human UGDH; Arabidopsis UGD1, AT3G01010, UGD2, UGD3, UDG4; E. coli ugd.
3. UDP-glucuronate => beta-D-Glucuronoside. UDP-glucuronate + ROH <=> UDP + beta-D-Glucuronoside (R01383, EC 2.4.1.17); catalysed by glucuronosyltransferase (UGT, K00699). Genes: human UGT2B11, UGT2A1, UGT2B28, UGT1A10, UGT1A8, UGT1A7, UGT1A6, UGT1A5, UGT1A9, UGT1A4, UGT1A1, UGT1A3, UGT2A2, UGT2B4, UGT2B7, UGT2B10, UGT2B15, UGT2B17, UGT2A3.
4. beta-D-Glucuronoside => D-Glucuronate. H2O + beta-D-Glucuronoside <=> D-Glucuronate + Alcohol (R01478, EC 3.2.1.31); catalysed by beta-glucuronidase (uidA, GUSB, K01195). Genes: human GUSB; E. coli uidA.
5. D-Glucuronate => L-Gulonate. L-Gulonate + NADP+ <=> D-Glucuronate + NADPH + H+ (R01481, EC 1.1.1.19, 1.1.1.2); catalysed by alcohol dehydrogenase (NADP+) (AKR1A1, adh, K00002). Genes: human AKR1A1; budding yeast ADH7, ADH6; Arabidopsis AKR4C10, AT5G01670.
6. L-Gulonate => L-Gulono-1,4-lactone. L-Gulono-1,4-lactone + H2O <=> L-Gulonate (R02933, EC 3.1.1.17, 3.1.1.25); catalysed by gluconolactonase (gnl, RGN, K01053). Genes: human RGN.
7. L-Gulono-1,4-lactone => Ascorbate. L-Gulono-1,4-lactone + Oxygen <=> L-xylo-Hexulonolactone + Hydrogen peroxide (R03184, EC 1.1.3.8); then Ascorbate <=> L-xylo-Hexulonolactone (R00647, EC 1.1.3.8); catalysed by L-gulonolactone oxidase (GULO, K00103). Genes: Arabidopsis GulLO1, GulLO5, GulLO2, GulLO6, GulLO3, GulLO7, GulLO4. Alternatively: L-Gulono-1,4-lactone + Oxygen <=> Ascorbate + Hydrogen peroxide (R10053, EC 1.1.3.8); catalysed by L-gulonolactone oxidase (GULO, K00103). Genes: Arabidopsis GulLO1, GulLO5, GulLO2, GulLO6, GulLO3, GulLO7, GulLO4.

Required orthologs, block by block:
1. UTP--glucose-1-phosphate uridylyltransferase (UGP2, galU, K00963)
2. UDPglucose 6-dehydrogenase (UGDH, ugd, K00012)
3. glucuronosyltransferase (UGT, K00699)
4. beta-glucuronidase (uidA, GUSB, K01195)
5. alcohol dehydrogenase (NADP+) (AKR1A1, adh, K00002)
6. gluconolactonase (gnl, RGN, K01053)
7. L-gulonolactone oxidase (GULO, K00103)

Logical definition:
K00963 K00012 K00699 K01195 K00002 K01053 K00103

Organisms with the complete set:
283 genomes: Animals 283
Including Mus musculus (house mouse)

Pathways:
Pentose and glucuronate interconversions (map00040)
Ascorbate and aldarate metabolism (map00053)
Metabolic pathways (map01100)
Biosynthesis of cofactors (map01240)

References:
Linster CL and Van Schaftingen E. Vitamin C. Biosynthesis, recycling and degradation in mammals. FEBS J 274:1-22 (2007) doi:10.1111/j.1742-4658.2006.05607.x
